RHEA:24304: glycine dehydrogenase (aminomethyl-transferring) (part 1 of 2)

Enzyme classification: EC 1.4.4.2, glycine dehydrogenase (aminomethyl-transferring)
Equation: N(6)-[(R)-lipoyl]-L-lysyl-[glycine-cleavage complex H protein] + glycine + H(+) = N(6)-[(R)-S(8)-aminomethyldihydrolipoyl]-L-lysyl-[glycine-cleavage complex H protein] + CO2
Participants:
- N(6)-[(R)-lipoyl]-L-lysyl-[glycine-cleavage complex H protein]: GENERIC:10494; reactive part N(6)-[(R)-lipoyl]-L-lysine residue (CHEBI:83099)
- glycine [glycine zwitterion]: CHEBI:57305; formula C2H5NO2, charge 0; SMILES [NH3+]CC(=O)[O-]
- H(+) [hydron]: CHEBI:15378; formula H, charge 1; SMILES [H+]
- N(6)-[(R)-S(8)-aminomethyldihydrolipoyl]-L-lysyl-[glycine-cleavage complex H protein]: GENERIC:10495; reactive part N(6)-[(R)-S(8)-aminomethyldihydrolipoyl]-L-lysine residue (CHEBI:83143)
- CO2 [carbon dioxide]: CHEBI:16526; formula CO2, charge 0; SMILES O=C=O
Reaction SMILES (left to right): *N[C@@H](CCCCNC(=O)CCCC[C@@H]1CCSS1)C(*)=O.[NH3+]CC(=O)[O-].[H+]>>*N[C@@H](CCCCNC(=O)CCCC[C@@H](S)CCSC[NH3+])C(*)=O.O=C=O
Status: approved, chemically balanced.
Gene Ontology function: GO:0004375 glycine dehydrogenase (decarboxylating) activity
Cross-references: EcoCyc GCVP-RXN; MetaCyc GCVP-RXN; KEGG R03425

Enzymes curated in Swiss-Prot (537 proteins, 429 organisms):
- Gallus gallus (Chicken): GLDC, Glycine dehydrogenase (decarboxylating), mitochondrial (P15505; experimental; PMID:1993704, PMID:7440562, PMID:7440563)
- Homo sapiens (Human): GLDC, Glycine dehydrogenase (decarboxylating), mitochondrial (P23378; experimental; PMID:1993704, PMID:1996985, PMID:28244183)
- Acidobacterium capsulatum (strain ATCC 51196 / DSM 11244 / BCRC 80197 / JCM 7670 / NBRC 15755 / NCIMB 13165 / 161): gcvPA, Probable glycine dehydrogenase (decarboxylating) subunit 1 (C1F935; by sequence model)
- Aeropyrum pernix (strain ATCC 700893 / DSM 11879 / JCM 9820 / NBRC 100138 / K1): gcvPA, Probable glycine dehydrogenase (decarboxylating) subunit 1 (Q9YA15; by sequence model); gcvPB, Probable glycine dehydrogenase (decarboxylating) subunit 2 (Q9YA18; by sequence model)
- Agrobacterium fabrum (strain C58 / ATCC 33970) (Agrobacterium tumefaciens (strain C58)): gcvP, Glycine dehydrogenase (decarboxylating) (Q8UFD6; by sequence model)
- Akkermansia muciniphila (strain ATCC BAA-835 / DSM 22959 / JCM 33894 / BCRC 81048 / CCUG 64013 / CIP 107961 / Muc): gcvP, Glycine dehydrogenase (decarboxylating) (B2UNH4; by sequence model)
- Alcanivorax borkumensis (strain ATCC 700651 / DSM 11573 / NCIMB 13689 / SK2): gcvPA, Probable glycine dehydrogenase (decarboxylating) subunit 1 (Q0VLA8; by sequence model)
- Aliivibrio fischeri (strain ATCC 700601 / ES114) (Vibrio fischeri): gcvP, Glycine dehydrogenase (decarboxylating) (Q5DZM3; by sequence model)
- Aliivibrio fischeri (strain MJ11) (Vibrio fischeri): gcvP, Glycine dehydrogenase (decarboxylating) (B5EUH1; by sequence model)
- Aliivibrio salmonicida (strain LFI1238) (Vibrio salmonicida (strain LFI1238)): gcvP, Glycine dehydrogenase (decarboxylating) (B6ES35; by sequence model)
- Alkaliphilus oremlandii (strain OhILAs) (Clostridium oremlandii (strain OhILAs)): gcvPB, Probable glycine dehydrogenase (decarboxylating) subunit 2 (A8MEG7; by sequence model)
- Anaeromyxobacter dehalogenans (strain 2CP-C): gcvPA, Probable glycine dehydrogenase (decarboxylating) subunit 1 (Q2IQD6; by sequence model)
- Anaeromyxobacter dehalogenans (strain ATCC BAA-258 / DSM 21875 / 2CP-1): gcvPA, Probable glycine dehydrogenase (decarboxylating) subunit 1 (B8JDY8; by sequence model)
- Anaeromyxobacter sp. (strain Fw109-5): gcvPA, Probable glycine dehydrogenase (decarboxylating) subunit 1 (A7HDC9; by sequence model)
- Anaeromyxobacter sp. (strain K): gcvPA, Probable glycine dehydrogenase (decarboxylating) subunit 1 (B4UGZ3; by sequence model)
- Anoxybacillus flavithermus (strain DSM 21510 / WK1): gcvPA, Probable glycine dehydrogenase (decarboxylating) subunit 1 (B7GHD3; by sequence model)
- Aquifex aeolicus (strain VF5): gcvPA, Probable glycine dehydrogenase (decarboxylating) subunit 1 (O67193; by sequence model); gcvPB, Probable glycine dehydrogenase (decarboxylating) subunit 2 (O67740; by sequence model)
- Arabidopsis thaliana (Mouse-ear cress): GLDP2, Glycine dehydrogenase (decarboxylating) 2, mitochondrial (O80988); GLDP1, Glycine dehydrogenase (decarboxylating) 1, mitochondrial (Q94B78)
- Aromatoleum aromaticum (strain DSM 19018 / LMG 30748 / EbN1) (Azoarcus sp. (strain EbN1)): gcvP, Glycine dehydrogenase (decarboxylating) (Q5NZ93; by sequence model)
- Azorhizobium caulinodans (strain ATCC 43989 / DSM 5975 / JCM 20966 / LMG 6465 / NBRC 14845 / NCIMB 13405 / ORS 571): gcvPA, Probable glycine dehydrogenase (decarboxylating) subunit 1 (A8HT29; by sequence model)
- Bacillus anthracis: gcvPA, Probable glycine dehydrogenase (decarboxylating) subunit 1 (Q81M07; by sequence model); gcvPB, Probable glycine dehydrogenase (decarboxylating) subunit 2 (Q81M08; by sequence model)
- Bacillus anthracis (strain A0248): gcvPB, Probable glycine dehydrogenase (decarboxylating) subunit 2 (C3P8D3; by sequence model); gcvPA, Probable glycine dehydrogenase (decarboxylating) subunit 1 (C3P8D4; by sequence model)
- Bacillus anthracis (strain CDC 684 / NRRL 3495): gcvPB, Probable glycine dehydrogenase (decarboxylating) subunit 2 (C3LKQ2; by sequence model); gcvPA, Probable glycine dehydrogenase (decarboxylating) subunit 1 (C3LKQ3; by sequence model)
- Bacillus cereus (strain 03BB102): gcvPB, Probable glycine dehydrogenase (decarboxylating) subunit 2 (C1ERU8; by sequence model); gcvPA, Probable glycine dehydrogenase (decarboxylating) subunit 1 (C1ERU9; by sequence model)
- Bacillus cereus (strain AH187): gcvPB, Probable glycine dehydrogenase (decarboxylating) subunit 2 (B7HNY9; by sequence model); gcvPA, Probable glycine dehydrogenase (decarboxylating) subunit 1 (B7HNZ0; by sequence model)
- Bacillus cereus (strain AH820): gcvPB, Probable glycine dehydrogenase (decarboxylating) subunit 2 (B7JMU9; by sequence model); gcvPA, Probable glycine dehydrogenase (decarboxylating) subunit 1 (B7JMV0; by sequence model)
- Bacillus cereus (strain ATCC 10987 / NRS 248): gcvPB, Probable glycine dehydrogenase (decarboxylating) subunit 2 (P62029; by sequence model); gcvPA, Probable glycine dehydrogenase (decarboxylating) subunit 1 (Q730W2; by sequence model)
- Bacillus cereus (strain ATCC 14579 / DSM 31 / CCUG 7414 / JCM 2152 / NBRC 15305 / NCIMB 9373 / NCTC 2599 / NRRL B-3711): gcvPA, Probable glycine dehydrogenase (decarboxylating) subunit 1 (Q818M4; by sequence model); gcvPB, Probable glycine dehydrogenase (decarboxylating) subunit 2 (Q818M5; by sequence model)
- Bacillus cereus (strain B4264): gcvPB, Probable glycine dehydrogenase (decarboxylating) subunit 2 (B7HB98; by sequence model); gcvPA, Probable glycine dehydrogenase (decarboxylating) subunit 1 (B7HB99; by sequence model)
- Bacillus cereus (strain G9842): gcvPB, Probable glycine dehydrogenase (decarboxylating) subunit 2 (B7IXL2; by sequence model); gcvPA, Probable glycine dehydrogenase (decarboxylating) subunit 1 (B7IXL3; by sequence model)
- Bacillus cereus (strain Q1): gcvPB, Probable glycine dehydrogenase (decarboxylating) subunit 2 (B9IXL7; by sequence model); gcvPA, Probable glycine dehydrogenase (decarboxylating) subunit 1 (B9IXL8; by sequence model)
- Bacillus cereus (strain ZK / E33L): gcvPA, Probable glycine dehydrogenase (decarboxylating) subunit 1 (Q634V7; by sequence model); gcvPB, Probable glycine dehydrogenase (decarboxylating) subunit 2 (Q634V8; by sequence model)
- Bacillus cytotoxicus (strain DSM 22905 / CIP 110041 / 391-98 / NVH 391-98): gcvPB, Probable glycine dehydrogenase (decarboxylating) subunit 2 (A7GSN6; by sequence model); gcvPA, Probable glycine dehydrogenase (decarboxylating) subunit 1 (A7GSN7; by sequence model)
- Bacillus licheniformis (strain ATCC 14580 / DSM 13 / JCM 2505 / CCUG 7422 / NBRC 12200 / NCIMB 9375 / NCTC 10341 / NRRL NRS-1264 / Gibson 46): gcvPA, Probable glycine dehydrogenase (decarboxylating) subunit 1 (Q65HG0; by sequence model); gcvPB, Probable glycine dehydrogenase (decarboxylating) subunit 2 (Q65HG1; by sequence model)
- Bacillus mycoides (strain KBAB4) (Bacillus weihenstephanensis): gcvPB, Probable glycine dehydrogenase (decarboxylating) subunit 2 (A9VH10; by sequence model); gcvPA, Probable glycine dehydrogenase (decarboxylating) subunit 1 (A9VH11; by sequence model)
- Bacillus pumilus (strain SAFR-032): gcvPA, Probable glycine dehydrogenase (decarboxylating) subunit 1 (A8FF40; by sequence model)
- Bacillus subtilis (strain 168): gcvPA, Probable glycine dehydrogenase (decarboxylating) subunit 1 (P54376); gcvPB, Probable glycine dehydrogenase (decarboxylating) subunit 2 (P54377)
- Bacillus thuringiensis (strain Al Hakam): gcvPB, Probable glycine dehydrogenase (decarboxylating) subunit 2 (A0RIK9; by sequence model); gcvPA, Probable glycine dehydrogenase (decarboxylating) subunit 1 (A0RIL0; by sequence model)
- Bacillus thuringiensis subsp. konkukian (strain 97-27): gcvPA, Probable glycine dehydrogenase (decarboxylating) subunit 1 (Q6HDT7; by sequence model); gcvPB, Probable glycine dehydrogenase (decarboxylating) subunit 2 (Q6HDT8; by sequence model)
- Bacillus velezensis (strain DSM 23117 / BGSC 10A6 / LMG 26770 / FZB42) (Bacillus amyloliquefaciens subsp. plantarum): gcvPB, Probable glycine dehydrogenase (decarboxylating) subunit 2 (A7Z6M2; by sequence model); gcvPA, Probable glycine dehydrogenase (decarboxylating) subunit 1 (A7Z6M3; by sequence model)
- Bacteroides fragilis (strain ATCC 25285 / DSM 2151 / CCUG 4856 / JCM 11019 / LMG 10263 / NCTC 9343 / Onslow / VPI 2553 / EN-2): gcvP, Glycine dehydrogenase (decarboxylating) (Q5LDN2; by sequence model)
- Bacteroides fragilis (strain YCH46): gcvP, Glycine dehydrogenase (decarboxylating) (Q64UQ7; by sequence model)
- Bacteroides thetaiotaomicron (strain ATCC 29148 / DSM 2079 / JCM 5827 / CCUG 10774 / NCTC 10582 / VPI-5482 / E50): gcvP, Glycine dehydrogenase (decarboxylating) (Q8A8M0; by sequence model)
- Bartonella henselae (strain ATCC 49882 / DSM 28221 / CCUG 30454 / Houston 1) (Rochalimaea henselae): gcvP, Glycine dehydrogenase (decarboxylating) (Q6G2F1; by sequence model)
- Bartonella quintana (strain Toulouse) (Rochalimaea quintana): gcvP, Glycine dehydrogenase (decarboxylating) (Q6FYZ7; by sequence model)
- Bdellovibrio bacteriovorus (strain ATCC 15356 / DSM 50701 / NCIMB 9529 / HD100): gcvP, Glycine dehydrogenase (decarboxylating) (Q6MPZ6; by sequence model)
- Beijerinckia indica subsp. indica (strain ATCC 9039 / DSM 1715 / NCIMB 8712): gcvPA, Probable glycine dehydrogenase (decarboxylating) subunit 1 (B2IGK3; by sequence model)
- Bordetella avium (strain 197N): gcvP, Glycine dehydrogenase (decarboxylating) (Q2KYL7; by sequence model)
- Bordetella bronchiseptica (strain ATCC BAA-588 / NCTC 13252 / RB50) (Alcaligenes bronchisepticus): gcvP, Glycine dehydrogenase (decarboxylating) (Q7WP29; by sequence model)
- Bordetella parapertussis (strain 12822 / ATCC BAA-587 / NCTC 13253): gcvP, Glycine dehydrogenase (decarboxylating) (Q7W1C4; by sequence model)
- Bordetella pertussis (strain Tohama I / ATCC BAA-589 / NCTC 13251): gcvP, Glycine dehydrogenase (decarboxylating) (Q7W0E3; by sequence model)
- Bordetella petrii (strain ATCC BAA-461 / DSM 12804 / CCUG 43448 / CIP 107267 / Se-1111R): gcvP, Glycine dehydrogenase (decarboxylating) (A9I7K9; by sequence model)
- Bradyrhizobium diazoefficiens (strain JCM 10833 / BCRC 13528 / IAM 13628 / NBRC 14792 / USDA 110): gcvP, Glycine dehydrogenase (decarboxylating) (Q89I86; by sequence model)
- Bradyrhizobium sp. (strain BTAi1 / ATCC BAA-1182): gcvP, Glycine dehydrogenase (decarboxylating) (A5EMM2; by sequence model)
- Bradyrhizobium sp. (strain ORS 278): gcvP, Glycine dehydrogenase (decarboxylating) (A4YXQ9; by sequence model)
- Brevibacillus brevis (strain 47 / JCM 6285 / NBRC 100599): gcvPA, Probable glycine dehydrogenase (decarboxylating) subunit 1 (C0ZBW6; by sequence model); gcvPB, Probable glycine dehydrogenase (decarboxylating) subunit 2 (C0ZBW7; by sequence model)
- Brucella abortus (strain 2308): gcvP, Glycine dehydrogenase (decarboxylating) (Q2YKX9; by sequence model)
- Brucella abortus (strain S19): gcvP, Glycine dehydrogenase (decarboxylating) (B2SAU5; by sequence model)
- Brucella abortus biovar 1 (strain 9-941): gcvP, Glycine dehydrogenase (decarboxylating) (P62920; by sequence model)
- Brucella canis (strain ATCC 23365 / NCTC 10854 / RM-666): gcvP, Glycine dehydrogenase (decarboxylating) (A9MC11; by sequence model)
- Brucella melitensis biotype 1 (strain ATCC 23456 / CCUG 17765 / NCTC 10094 / 16M): gcvP, Glycine dehydrogenase (decarboxylating) (P62921; by sequence model)
- Brucella melitensis biotype 2 (strain ATCC 23457): gcvP, Glycine dehydrogenase (decarboxylating) (C0RLN1; by sequence model)
- Brucella ovis (strain ATCC 25840 / 63/290 / NCTC 10512): gcvP, Glycine dehydrogenase (decarboxylating) (A5VV25; by sequence model)
- Brucella suis (strain ATCC 23445 / NCTC 10510): gcvP, Glycine dehydrogenase (decarboxylating) (A9WZ23; by sequence model)
- Brucella suis biovar 1 (strain 1330): gcvP, Glycine dehydrogenase (decarboxylating) (Q8FVU9; by sequence model)
- Burkholderia ambifaria (strain ATCC BAA-244 / DSM 16087 / CCUG 44356 / LMG 19182 / AMMD) (Burkholderia cepacia (strain AMMD)): gcvP, Glycine dehydrogenase (decarboxylating) (Q0BJI1; by sequence model)
- Burkholderia ambifaria (strain MC40-6): gcvP, Glycine dehydrogenase (decarboxylating) (B1YQQ1; by sequence model)
- Burkholderia cenocepacia (strain ATCC BAA-245 / DSM 16553 / LMG 16656 / NCTC 13227 / J2315 / CF5610) (Burkholderia cepacia (strain J2315)): gcvP, Glycine dehydrogenase (decarboxylating) (B4EF26; by sequence model)
- Burkholderia cenocepacia (strain HI2424): gcvP, Glycine dehydrogenase (decarboxylating) (A0K321; by sequence model)
- Burkholderia lata (strain ATCC 17760 / DSM 23089 / LMG 22485 / NCIMB 9086 / R18194 / 383): gcvP, Glycine dehydrogenase (decarboxylating) (Q39KU1; by sequence model)
- Burkholderia mallei (strain ATCC 23344): gcvP, Glycine dehydrogenase (decarboxylating) (Q62FN1; by sequence model)
- Burkholderia mallei (strain NCTC 10229): gcvP, Glycine dehydrogenase (decarboxylating) (A2S6F6; by sequence model)
- Burkholderia mallei (strain NCTC 10247): gcvP, Glycine dehydrogenase (decarboxylating) (A3MQP3; by sequence model)
- Burkholderia mallei (strain SAVP1): gcvP, Glycine dehydrogenase (decarboxylating) (A1V8N7; by sequence model)
- Burkholderia multivorans (strain ATCC 17616 / 249): gcvP, Glycine dehydrogenase (decarboxylating) (A9ACU3; by sequence model)
- Burkholderia orbicola (strain AU 1054): gcvP, Glycine dehydrogenase (decarboxylating) (Q1BRE8; by sequence model)
- Burkholderia orbicola (strain MC0-3): gcvP, Glycine dehydrogenase (decarboxylating) (B1JSZ2; by sequence model)
- Burkholderia pseudomallei (strain 1106a): gcvP, Glycine dehydrogenase (decarboxylating) (A3P0U7; by sequence model)
- Burkholderia pseudomallei (strain 1710b): gcvP, Glycine dehydrogenase (decarboxylating) (Q3JY08; by sequence model)
- Burkholderia pseudomallei (strain 668): gcvP, Glycine dehydrogenase (decarboxylating) (A3NF00; by sequence model)
- Burkholderia pseudomallei (strain K96243): gcvP, Glycine dehydrogenase (decarboxylating) (Q63PL2; by sequence model)
- Burkholderia thailandensis (strain ATCC 700388 / DSM 13276 / CCUG 48851 / CIP 106301 / E264): gcvP, Glycine dehydrogenase (decarboxylating) (Q2STK2; by sequence model)
- Burkholderia vietnamiensis (strain G4 / LMG 22486) (Burkholderia cepacia (strain R1808)): gcvP, Glycine dehydrogenase (decarboxylating) (A4JA69; by sequence model)
- Caldanaerobacter subterraneus subsp. tengcongensis (strain DSM 15242 / JCM 11007 / NBRC 100824 / MB4) (Thermoanaerobacter tengcongensis): gcvPA, Probable glycine dehydrogenase (decarboxylating) subunit 1 (Q8RCW1; by sequence model); gcvPB, Probable glycine dehydrogenase (decarboxylating) subunit 2 (Q8RCW2; by sequence model)
- Carboxydothermus hydrogenoformans (strain ATCC BAA-161 / DSM 6008 / Z-2901): gcvPA, Probable glycine dehydrogenase (decarboxylating) subunit 1 (Q3AET5; by sequence model)
- Caulobacter sp. (strain K31): gcvPA, Probable glycine dehydrogenase (decarboxylating) subunit 1 (B0T014; by sequence model)
- Caulobacter vibrioides (strain ATCC 19089 / CIP 103742 / CB 15) (Caulobacter crescentus): gcvPA, Probable glycine dehydrogenase (decarboxylating) subunit 1 (Q9A353; by sequence model); gcvPB, Probable glycine dehydrogenase (decarboxylating) subunit 2 (Q9A354; by sequence model)
- Caulobacter vibrioides (strain NA1000 / CB15N) (Caulobacter crescentus): gcvPA, Probable glycine dehydrogenase (decarboxylating) subunit 1 (B8H4V4; by sequence model)
- Cereibacter sphaeroides (strain ATCC 17023 / DSM 158 / JCM 6121 / CCUG 31486 / LMG 2827 / NBRC 12203 / NCIMB 8253 / ATH 2.4.1.) (Rhodobacter sphaeroides): gcvP, Glycine dehydrogenase (decarboxylating) (Q3J4D4; by sequence model)
- Cereibacter sphaeroides (strain ATCC 17025 / ATH 2.4.3) (Rhodobacter sphaeroides): gcvP, Glycine dehydrogenase (decarboxylating) (A4WUX2; by sequence model)
- Cereibacter sphaeroides (strain ATCC 17029 / ATH 2.4.9) (Rhodobacter sphaeroides): gcvP, Glycine dehydrogenase (decarboxylating) (A3PI15; by sequence model)
- Cereibacter sphaeroides (strain KD131 / KCTC 12085) (Rhodobacter sphaeroides): gcvP, Glycine dehydrogenase (decarboxylating) (B9KNU3; by sequence model)
- Chlorobaculum parvum (strain DSM 263 / NCIMB 8327) (Chlorobium vibrioforme subsp. thiosulfatophilum): gcvPA, Probable glycine dehydrogenase (decarboxylating) subunit 1 (B3QM32; by sequence model)
- Chlorobaculum tepidum (strain ATCC 49652 / DSM 12025 / NBRC 103806 / TLS) (Chlorobium tepidum): gcvPB, Probable glycine dehydrogenase (decarboxylating) subunit 2 (Q8KAN3; by sequence model); gcvPA, Probable glycine dehydrogenase (decarboxylating) subunit 1 (Q8KC05; by sequence model)
- Chlorobium chlorochromatii (strain CaD3): gcvPA, Probable glycine dehydrogenase (decarboxylating) subunit 1 (Q3APU1; by sequence model); gcvPB, Probable glycine dehydrogenase (decarboxylating) subunit 2 (Q3AQ15; by sequence model)
- Chlorobium limicola (strain DSM 245 / NBRC 103803 / 6330): gcvPB, Probable glycine dehydrogenase (decarboxylating) subunit 2 (B3EEC8; by sequence model); gcvPA, Probable glycine dehydrogenase (decarboxylating) subunit 1 (B3EH28; by sequence model)
- Chlorobium luteolum (strain DSM 273 / BCRC 81028 / 2530) (Pelodictyon luteolum): gcvPA, Probable glycine dehydrogenase (decarboxylating) subunit 1 (Q3B2G3; by sequence model)
- Chlorobium phaeobacteroides (strain DSM 266 / SMG 266 / 2430): gcvPA, Probable glycine dehydrogenase (decarboxylating) subunit 1 (A1BE03; by sequence model); gcvPB, Probable glycine dehydrogenase (decarboxylating) subunit 2 (A1BJA7; by sequence model)
- Chlorobium phaeovibrioides (strain DSM 265 / 1930) (Prosthecochloris vibrioformis (strain DSM 265)): gcvPB, Probable glycine dehydrogenase (decarboxylating) subunit 2 (A4SCK8; by sequence model); gcvPA, Probable glycine dehydrogenase (decarboxylating) subunit 1 (A4SG06; by sequence model)
- Chloroherpeton thalassium (strain ATCC 35110 / GB-78): gcvPB, Probable glycine dehydrogenase (decarboxylating) subunit 2 (B3QS77; by sequence model); gcvPA, Probable glycine dehydrogenase (decarboxylating) subunit 1 (B3QUT6; by sequence model)
- Christiangramia forsetii (strain DSM 17595 / CGMCC 1.15422 / KT0803) (Gramella forsetii): gcvP, Glycine dehydrogenase (decarboxylating) (A0M5D4; by sequence model)
- Chromobacterium violaceum (strain ATCC 12472 / DSM 30191 / JCM 1249 / CCUG 213 / NBRC 12614 / NCIMB 9131 / NCTC 9757 / MK): gcvP, Glycine dehydrogenase (decarboxylating) (Q7NSJ5; by sequence model)
- Citrifermentans bemidjiense (strain ATCC BAA-1014 / DSM 16622 / JCM 12645 / Bem) (Geobacter bemidjiensis): gcvPA, Probable glycine dehydrogenase (decarboxylating) subunit 1 (B5EAW7; by sequence model)
- Citrobacter koseri (strain ATCC BAA-895 / CDC 4225-83 / SGSC4696): gcvP, Glycine dehydrogenase (decarboxylating) (A8APB1; by sequence model)
- Colwellia psychrerythraea (strain 34H / ATCC BAA-681) (Vibrio psychroerythus): gcvP2, Glycine dehydrogenase (decarboxylating) 2 (Q47XG2; by sequence model); gcvP1, Glycine dehydrogenase (decarboxylating) 1 (Q486J6; by sequence model)
- Coprothermobacter proteolyticus (strain ATCC 35245 / DSM 5265 / OCM 4 / BT): gcvPA, Probable glycine dehydrogenase (decarboxylating) subunit 1 (B5Y9D4; by sequence model)
- Coxiella burnetii (strain CbuG_Q212) (Coxiella burnetii (strain Q212)): gcvPB, Probable glycine dehydrogenase (decarboxylating) subunit 2 (B6J2H6; by sequence model); gcvPA, Probable glycine dehydrogenase (decarboxylating) subunit 1 (B6J2H7; by sequence model)
- Coxiella burnetii (strain CbuK_Q154) (Coxiella burnetii (strain Q154)): gcvPA, Probable glycine dehydrogenase (decarboxylating) subunit 1 (B6J4T7; by sequence model); gcvPB, Probable glycine dehydrogenase (decarboxylating) subunit 2 (B6J4T8; by sequence model)
- Coxiella burnetii (strain Dugway 5J108-111): gcvPA, Probable glycine dehydrogenase (decarboxylating) subunit 1 (A9KC19; by sequence model); gcvPB, Probable glycine dehydrogenase (decarboxylating) subunit 2 (A9KC20; by sequence model)
- Coxiella burnetii (strain RSA 331 / Henzerling II): gcvPB, Probable glycine dehydrogenase (decarboxylating) subunit 2 (A9NA76; by sequence model); gcvPA, Probable glycine dehydrogenase (decarboxylating) subunit 1 (A9NA77; by sequence model)
- Coxiella burnetii (strain RSA 493 / Nine Mile phase I): gcvPA, Probable glycine dehydrogenase (decarboxylating) subunit 1 (Q83B08; by sequence model); gcvPB, Probable glycine dehydrogenase (decarboxylating) subunit 2 (Q83B09; by sequence model)
- Cronobacter sakazakii (strain ATCC BAA-894) (Enterobacter sakazakii): gcvP, Glycine dehydrogenase (decarboxylating) (A7MR85; by sequence model)
- Cupriavidus metallidurans (strain ATCC 43123 / DSM 2839 / NBRC 102507 / CH34) (Ralstonia metallidurans): gcvP, Glycine dehydrogenase (decarboxylating) (Q1LHM2; by sequence model)
- Cupriavidus pinatubonensis (strain JMP 134 / LMG 1197) (Cupriavidus necator (strain JMP 134)): gcvP, Glycine dehydrogenase (decarboxylating) (Q46VZ5; by sequence model)
- Cutibacterium acnes (strain DSM 16379 / KPA171202) (Propionibacterium acnes): gcvP, Glycine dehydrogenase (decarboxylating) (Q6A9R8; by sequence model)
- Dechloromonas aromatica (strain RCB): gcvP, Glycine dehydrogenase (decarboxylating) (Q47D81; by sequence model)
- Deinococcus radiodurans (strain ATCC 13939 / DSM 20539 / JCM 16871 / CCUG 27074 / LMG 4051 / NBRC 15346 / NCIMB 9279 / VKM B-1422 / R1): gcvP, Glycine dehydrogenase (decarboxylating) (Q9RTF5; by sequence model)
- Desulfitobacterium hafniense (strain DSM 10664 / DCB-2): gcvPA, Probable glycine dehydrogenase (decarboxylating) subunit 1 (B8FT31; by sequence model)
- Desulfitobacterium hafniense (strain Y51): gcvPA, Probable glycine dehydrogenase (decarboxylating) subunit 1 (Q24TH5; by sequence model)
- Desulforamulus reducens (strain ATCC BAA-1160 / DSM 100696 / MI-1) (Desulfotomaculum reducens): gcvPA, Probable glycine dehydrogenase (decarboxylating) subunit 1 (A4J2F8; by sequence model); gcvPB, Probable glycine dehydrogenase (decarboxylating) subunit 2 (A4J2F9; by sequence model)
- Desulfotalea psychrophila (strain LSv54 / DSM 12343): gcvPA, Probable glycine dehydrogenase (decarboxylating) subunit 1 (Q6ARJ7; by sequence model)
- Desulfovibrio desulfuricans (strain ATCC 27774 / DSM 6949 / MB): gcvPA, Probable glycine dehydrogenase (decarboxylating) subunit 1 (B8IYW9; by sequence model)
- Dictyoglomus thermophilum (strain ATCC 35947 / DSM 3960 / H-6-12): gcvPA, Probable glycine dehydrogenase (decarboxylating) subunit 1 (B5YFB8; by sequence model)
- Dictyoglomus turgidum (strain DSM 6724 / Z-1310): gcvPA, Probable glycine dehydrogenase (decarboxylating) subunit 1 (B8E2E7; by sequence model)
- Dictyostelium discoideum (Social amoeba): gcvP, Glycine dehydrogenase (decarboxylating), mitochondrial (Q54KM7)
- Dinoroseobacter shibae (strain DSM 16493 / NCIMB 14021 / DFL 12): gcvP, Glycine dehydrogenase (decarboxylating) (A8LIH2; by sequence model)
- Edwardsiella ictaluri (strain 93-146): gcvP, Glycine dehydrogenase (decarboxylating) (C5BAT0; by sequence model)
- Endomicrobium trichonymphae: gcvPA, Probable glycine dehydrogenase (decarboxylating) subunit 1 (B1GYV7; by sequence model); gcvPB, Probable glycine dehydrogenase (decarboxylating) subunit 2 (B1GYV8; by sequence model)
- Enterobacter sp. (strain 638): gcvP, Glycine dehydrogenase (decarboxylating) (A4WE55; by sequence model)
- Erythrobacter litoralis (strain HTCC2594): gcvPA, Probable glycine dehydrogenase (decarboxylating) subunit 1 (Q2N886; by sequence model)
- Escherichia coli (strain 55989 / EAEC): gcvP, Glycine dehydrogenase (decarboxylating) (B7LF89; by sequence model)
- Escherichia coli (strain ATCC 8739 / DSM 1576 / NBRC 3972 / NCIMB 8545 / WDCM 00012 / Crooks): gcvP, Glycine dehydrogenase (decarboxylating) (B1IT99; by sequence model)
- Escherichia coli (strain K12 / DH10B): gcvP, Glycine dehydrogenase (decarboxylating) (B1XEJ0; by sequence model)
- Escherichia coli (strain K12 / MC4100 / BW2952): gcvP, Glycine dehydrogenase (decarboxylating) (C5A0H5; by sequence model)
- Escherichia coli (strain K12): gcvP, Glycine dehydrogenase (decarboxylating) (P33195; by sequence model)
- Escherichia coli (strain SE11): gcvP, Glycine dehydrogenase (decarboxylating) (B6I736; by sequence model)
- Escherichia coli (strain SMS-3-5 / SECEC): gcvP, Glycine dehydrogenase (decarboxylating) (B1LDA3; by sequence model)
- Escherichia coli (strain UTI89 / UPEC): gcvP, Glycine dehydrogenase (decarboxylating) (Q1R7C8; by sequence model)
- Escherichia coli O127:H6 (strain E2348/69 / EPEC): gcvP, Glycine dehydrogenase (decarboxylating) (B7UHV1; by sequence model)
- Escherichia coli O139:H28 (strain E24377A / ETEC): gcvP, Glycine dehydrogenase (decarboxylating) (A7ZR12; by sequence model)
- Escherichia coli O157:H7: gcvP, Glycine dehydrogenase (decarboxylating) (Q8XD33; by sequence model)
- Escherichia coli O157:H7 (strain EC4115 / EHEC): gcvP, Glycine dehydrogenase (decarboxylating) (B5YQ95; by sequence model)
- Escherichia coli O17:K52:H18 (strain UMN026 / ExPEC): gcvP, Glycine dehydrogenase (decarboxylating) (B7N7E6; by sequence model)
- Escherichia coli O1:K1 / APEC: gcvP, Glycine dehydrogenase (decarboxylating) (A1AF92; by sequence model)
- Escherichia coli O45:K1 (strain S88 / ExPEC): gcvP, Glycine dehydrogenase (decarboxylating) (B7MM89; by sequence model)
- Escherichia coli O6:H1 (strain CFT073 / ATCC 700928 / UPEC): gcvP, Glycine dehydrogenase (decarboxylating) (Q8FE67; by sequence model)
- Escherichia coli O6:K15:H31 (strain 536 / UPEC): gcvP, Glycine dehydrogenase (decarboxylating) (Q0TDU9; by sequence model)
- Escherichia coli O7:K1 (strain IAI39 / ExPEC): gcvP, Glycine dehydrogenase (decarboxylating) (B7NHW4; by sequence model)
- Escherichia coli O8 (strain IAI1): gcvP, Glycine dehydrogenase (decarboxylating) (B7LYG7; by sequence model)
- Escherichia coli O81 (strain ED1a): gcvP, Glycine dehydrogenase (decarboxylating) (B7MZ55; by sequence model)
- Escherichia coli O9:H4 (strain HS): gcvP, Glycine dehydrogenase (decarboxylating) (A8A444; by sequence model)
- Escherichia fergusonii (strain ATCC 35469 / DSM 13698 / CCUG 18766 / IAM 14443 / JCM 21226 / LMG 7866 / NBRC 102419 / NCTC 12128 / CDC 0568-73): gcvP, Glycine dehydrogenase (decarboxylating) (B7LPB7; by sequence model)
- Exiguobacterium artemiae (strain DSM 17290 / CCUG 55495 / CIP 109462 / JCM 13490 / 255-15) (Exiguobacterium sibiricum): gcvPA, Probable glycine dehydrogenase (decarboxylating) subunit 1 (B1YLN7; by sequence model); gcvPB, Probable glycine dehydrogenase (decarboxylating) subunit 2 (B1YLN8; by sequence model)
- Fervidobacterium nodosum (strain ATCC 35602 / DSM 5306 / Rt17-B1): gcvPB, Probable glycine dehydrogenase (decarboxylating) subunit 2 (A7HLP1; by sequence model)
- Flaveria anomala (Yellowtops): GDCSP, Glycine dehydrogenase (decarboxylating), mitochondrial (O49850)
- Flaveria pringlei: GDCSPA, Glycine dehydrogenase (decarboxylating) A, mitochondrial (P49361); GDCSPB, Glycine dehydrogenase (decarboxylating) B, mitochondrial (P49362)
- Flaveria trinervia (Clustered yellowtops) (Oedera trinervia): GDCSPA, Glycine dehydrogenase (decarboxylating), mitochondrial (O49852)
- Flavobacterium johnsoniae (strain ATCC 17061 / DSM 2064 / JCM 8514 / BCRC 14874 / CCUG 350202 / NBRC 14942 / NCIMB 11054 / UW101) (Cytophaga johnsonae): gcvP, Glycine dehydrogenase (decarboxylating) (A5FMT0; by sequence model)
- Francisella philomiragia subsp. philomiragia (strain ATCC 25017 / CCUG 19701 / FSC 153 / O#319-036): gcvPB, Probable glycine dehydrogenase (decarboxylating) subunit 2 (B0TZJ5; by sequence model); gcvPA, Probable glycine dehydrogenase (decarboxylating) subunit 1 (B0TZJ6; by sequence model)
- Francisella tularensis subsp. holarctica (strain FTNF002-00 / FTA): gcvPA, Probable glycine dehydrogenase (decarboxylating) subunit 1 (A7NAH8; by sequence model)
- Francisella tularensis subsp. holarctica (strain LVS): gcvPA, Probable glycine dehydrogenase (decarboxylating) subunit 1 (Q2A4V1; by sequence model)
- Francisella tularensis subsp. holarctica (strain OSU18): gcvPA, Probable glycine dehydrogenase (decarboxylating) subunit 1 (Q0BN71; by sequence model)
- Francisella tularensis subsp. mediasiatica (strain FSC147): gcvPA, Probable glycine dehydrogenase (decarboxylating) subunit 1 (B2SFM3; by sequence model); gcvPB, Probable glycine dehydrogenase (decarboxylating) subunit 2 (B2SFM4; by sequence model)
- Francisella tularensis subsp. novicida (strain ATCC 15482 / CCUG 33449 / U112): gcvPA, Probable glycine dehydrogenase (decarboxylating) subunit 1 (A0Q587; by sequence model); gcvPB, Probable glycine dehydrogenase (decarboxylating) subunit 2 (A0Q588; by sequence model)
- Francisella tularensis subsp. tularensis (strain FSC 198): gcvPA, Probable glycine dehydrogenase (decarboxylating) subunit 1 (Q14J40; by sequence model)
- Francisella tularensis subsp. tularensis (strain SCHU S4 / Schu 4): gcvPA, Probable glycine dehydrogenase (decarboxylating) subunit 1 (Q5NHN8; by sequence model)
- Francisella tularensis subsp. tularensis (strain WY96-3418): gcvPB, Probable glycine dehydrogenase (decarboxylating) subunit 2 (A4IZK5; by sequence model); gcvPA, Probable glycine dehydrogenase (decarboxylating) subunit 1 (A4IZK6; by sequence model)
- Geobacillus kaustophilus (strain HTA426): gcvPA, Probable glycine dehydrogenase (decarboxylating) subunit 1 (Q5KX77; by sequence model)
- Geobacillus sp. (strain WCH70): gcvPA, Probable glycine dehydrogenase (decarboxylating) subunit 1 (C5D4A1; by sequence model)
- Geobacillus thermodenitrificans (strain NG80-2): gcvPA, Probable glycine dehydrogenase (decarboxylating) subunit 1 (A4IQV4; by sequence model)
- Geobacter sp. (strain M21): gcvPA, Probable glycine dehydrogenase (decarboxylating) subunit 1 (C6DYX1; by sequence model)
- Geotalea daltonii (strain DSM 22248 / JCM 15807 / FRC-32) (Geobacter daltonii): gcvPA, Probable glycine dehydrogenase (decarboxylating) subunit 1 (B9M3X6; by sequence model)
- Geotalea uraniireducens (strain Rf4) (Geobacter uraniireducens): gcvPA, Probable glycine dehydrogenase (decarboxylating) subunit 1 (A5GCZ8; by sequence model)
- Gillisella ampelina (strain ATCC BAA-846 / DSM 112012 / S4) (Agrobacterium vitis): gcvP, Glycine dehydrogenase (decarboxylating) (B9JWI2; by sequence model)
- Gluconobacter oxydans (strain 621H) (Gluconobacter suboxydans): gcvP, Glycine dehydrogenase (decarboxylating) (Q5FRY0; by sequence model)
- Hahella chejuensis (strain KCTC 2396): gcvP, Glycine dehydrogenase (decarboxylating) (Q2SFI6; by sequence model)
- Halalkalibacterium halodurans (strain ATCC BAA-125 / DSM 18197 / FERM 7344 / JCM 9153 / C-125) (Bacillus halodurans): gcvPA, Probable glycine dehydrogenase (decarboxylating) subunit 1 (Q9K935; by sequence model); gcvPB, Probable glycine dehydrogenase (decarboxylating) subunit 2 (Q9K936; by sequence model)
- Halobacterium salinarum (strain ATCC 29341 / DSM 671 / R1): gcvPA, Probable glycine dehydrogenase (decarboxylating) subunit 1 (B0R5Y6; by sequence model)
- Halobacterium salinarum (strain ATCC 700922 / JCM 11081 / NRC-1) (Halobacterium halobium): gcvPA, Probable glycine dehydrogenase (decarboxylating) subunit 1 (Q9HPJ9; by sequence model); gcvPB, Probable glycine dehydrogenase (decarboxylating) subunit 2 (Q9HPK0; by sequence model)
- Halorhodospira halophila (strain DSM 244 / SL1) (Ectothiorhodospira halophila (strain DSM 244 / SL1)): gcvPA, Probable glycine dehydrogenase (decarboxylating) subunit 1 (A1WWA5; by sequence model)
- Halothermothrix orenii (strain H 168 / OCM 544 / DSM 9562): gcvPA, Probable glycine dehydrogenase (decarboxylating) subunit 1 (B8D1D5; by sequence model)
- Hyphomonas neptunium (strain ATCC 15444): gcvPA, Probable glycine dehydrogenase (decarboxylating) subunit 1 (Q0BYP2; by sequence model)
- Idiomarina loihiensis (strain ATCC BAA-735 / DSM 15497 / L2-TR): gcvP, Glycine dehydrogenase (decarboxylating) (Q5R192; by sequence model)
- Jannaschia sp. (strain CCS1): gcvP, Glycine dehydrogenase (decarboxylating) (Q28L73; by sequence model)
- Klebsiella pneumoniae subsp. pneumoniae (strain ATCC 700721 / MGH 78578): gcvP, Glycine dehydrogenase (decarboxylating) (A6TDR5; by sequence model)
- Klebsiella variicola (strain 342) (Klebsiella pneumoniae): gcvP, Glycine dehydrogenase (decarboxylating) (B5XUD5; by sequence model)
- Koribacter versatilis (strain Ellin345): gcvPA, Probable glycine dehydrogenase (decarboxylating) subunit 1 (Q1INU0; by sequence model)
- Kosmotoga olearia (strain ATCC BAA-1733 / DSM 21960 / TBF 19.5.1): gcvPB, Probable glycine dehydrogenase (decarboxylating) subunit 2 (C5CF44; by sequence model)
- Legionella pneumophila (strain Corby): gcvPB, Probable glycine dehydrogenase (decarboxylating) subunit 2 (A5I9T3; by sequence model); gcvPA, Probable glycine dehydrogenase (decarboxylating) subunit 1 (A5I9T5; by sequence model)
- Legionella pneumophila (strain Lens): gcvPA, Probable glycine dehydrogenase (decarboxylating) subunit 1 (Q5X0A6; by sequence model); gcvPB, Probable glycine dehydrogenase (decarboxylating) subunit 2 (Q5X0A8; by sequence model)
- Legionella pneumophila (strain Paris): gcvPA, Probable glycine dehydrogenase (decarboxylating) subunit 1 (Q5X8W3; by sequence model); gcvPB, Probable glycine dehydrogenase (decarboxylating) subunit 2 (Q5X8W5; by sequence model)
- Legionella pneumophila subsp. pneumophila (strain Philadelphia 1 / ATCC 33152 / DSM 7513): gcvPA, Probable glycine dehydrogenase (decarboxylating) subunit 1 (Q5ZZ95; by sequence model); gcvPB, Probable glycine dehydrogenase (decarboxylating) subunit 2 (Q5ZZ97; by sequence model)
- Leptospira borgpetersenii serovar Hardjo-bovis (strain JB197): gcvP, Glycine dehydrogenase (decarboxylating) (Q04PM7; by sequence model)
- Leptospira borgpetersenii serovar Hardjo-bovis (strain L550): gcvP, Glycine dehydrogenase (decarboxylating) (Q055P8; by sequence model)
- Leptospira interrogans serogroup Icterohaemorrhagiae serovar Lai (strain 56601): gcvP, Glycine dehydrogenase (decarboxylating) (Q8F937; by sequence model)
- Leptospira interrogans serogroup Icterohaemorrhagiae serovar copenhageni (strain Fiocruz L1-130): gcvP, Glycine dehydrogenase (decarboxylating) (Q72VI8; by sequence model)
- Listeria innocua serovar 6a (strain ATCC BAA-680 / CLIP 11262): gcvPB, Probable glycine dehydrogenase (decarboxylating) subunit 2 (Q92C04; by sequence model); gcvPA, Probable glycine dehydrogenase (decarboxylating) subunit 1 (Q92C05; by sequence model)
- Listeria monocytogenes serotype 4a (strain HCC23): gcvPB, Probable glycine dehydrogenase (decarboxylating) subunit 2 (B8DFX8; by sequence model); gcvPA, Probable glycine dehydrogenase (decarboxylating) subunit 1 (B8DFX9; by sequence model)
- Listeria monocytogenes serotype 4b (strain CLIP80459): gcvPA, Probable glycine dehydrogenase (decarboxylating) subunit 1 (C1L2Q5; by sequence model); gcvPB, Probable glycine dehydrogenase (decarboxylating) subunit 2 (C1L2Q6; by sequence model)
- Listeria monocytogenes serotype 4b (strain F2365): gcvPB, Probable glycine dehydrogenase (decarboxylating) subunit 2 (Q71ZX2; by sequence model); gcvPA, Probable glycine dehydrogenase (decarboxylating) subunit 1 (Q71ZX3; by sequence model)
- Listeria monocytogenes serovar 1/2a (strain ATCC BAA-679 / EGD-e): gcvPB, Probable glycine dehydrogenase (decarboxylating) subunit 2 (Q8Y7D3; by sequence model); gcvPA, Probable glycine dehydrogenase (decarboxylating) subunit 1 (Q8Y7D4; by sequence model)
- Listeria welshimeri serovar 6b (strain ATCC 35897 / DSM 20650 / CCUG 15529 / CIP 8149 / NCTC 11857 / SLCC 5334 / V8): gcvPA, Probable glycine dehydrogenase (decarboxylating) subunit 1 (A0AIF0; by sequence model); gcvPB, Probable glycine dehydrogenase (decarboxylating) subunit 2 (A0AIF1; by sequence model)
- Lysinibacillus sphaericus (strain C3-41): gcvPB, Probable glycine dehydrogenase (decarboxylating) subunit 2 (B1HSN5; by sequence model); gcvPA, Probable glycine dehydrogenase (decarboxylating) subunit 1 (B1HSN6; by sequence model)
- Macrococcoides caseolyticum (strain JCSC5402) (Macrococcus caseolyticus): gcvPA, Probable glycine dehydrogenase (decarboxylating) subunit 1 (B9E6R9; by sequence model)
- Magnetococcus marinus (strain ATCC BAA-1437 / JCM 17883 / MC-1): gcvPA, Probable glycine dehydrogenase (decarboxylating) subunit 1 (A0L7X6; by sequence model)
- Maricaulis maris (strain MCS10) (Caulobacter maris): gcvPA, Probable glycine dehydrogenase (decarboxylating) subunit 1 (Q0AMJ2; by sequence model)
- Maridesulfovibrio salexigens (strain ATCC 14822 / DSM 2638 / NCIMB 8403 / VKM B-1763) (Desulfovibrio salexigens): gcvPA, Probable glycine dehydrogenase (decarboxylating) subunit 1 (C6C0V0; by sequence model)
